MNXR184410: reaction in the MetaNetX namespace

Reaction: melatonin (MNXM726720) + Reduced flavin (MNXM728242) + O2 (MNXM735438) = Flavin (MNXM729101) + 6-hydroxymelatonin (MNXM730977) + H2O (WATER)
Not balanced or not checked.
Compounds:
- melatonin (MNXM726720; chebi:16796), C13H16N2O2, charge 0, SMILES COC1=CC2=C(C=C1)NC=C2CCNC(C)=O
- Reduced flavin (MNXM728242; seedM:cpd21035), C12H11N4O2*, charge 0, SMILES [*]N1C2=CC(C)=C(C)C=C2NC2C(=O)NC(=O)N=C21
- O2 (MNXM735438; chebi:15379), O2, charge 0, SMILES O=O
- Flavin (MNXM729101; seedM:cpd11630), C12H9N4O2*, charge 0, SMILES [*]N1C2=CC(C)=C(C)C=C2N=C2C(=O)NC(=O)N=C21
- 6-hydroxymelatonin (MNXM730977; chebi:2198), C13H16N2O3, charge 0, SMILES COC1=CC2=C(C=C1O)NC=C2CCNC(C)=O
- H2O (WATER; mnx:WATER), H2O, charge 0, SMILES [H]O[H]

The same reaction in each source database:
- ModelSEED rxn42084: O2 + Melatonin + Reduced flavin = H2O + H+ + 6-Hydroxymelatonin + Flavin
